Biotin biosynthesis in Clostridium botulinum (strain Alaska E43 / Type E3)

Class: Cofactor biosynthesis

Sub-pathway: biotin from 7,8-diaminononanoate
Step 1 of 2: ATP-dependent dethiobiotin synthetase BioD, gene bioD (CLH_0686), UniProt B2V168, EC 6.3.3.3
  (7R,8S)-7,8-diammoniononanoate + CO2 + ATP = (4R,5S)-dethiobiotin + ADP + phosphate + 3 H(+) [RHEA:15805]
  Cofactors: Mg(2+)
  Location: Cytoplasm
  Function: Catalyzes a mechanistically unusual reaction, the ATP-dependent insertion of CO2 between the N7 and N8 nitrogen atoms of 7,8-diaminopelargonic acid (DAPA, also called 7,8-diammoniononanoate) to form a ureido ring.
  Evidence for the pathway: by sequence model
Step 2 of 2: Biotin synthase, gene bioB (CLH_0685), UniProt B2V167, EC 2.8.1.6
  (4R,5S)-dethiobiotin + (sulfur carrier)-SH + 2 reduced [2Fe-2S]-[ferredoxin] + 2 S-adenosyl-L-methionine = (sulfur carrier)-H + biotin + 2 5'-deoxyadenosine + 2 L-methionine + 2 oxidized [2Fe-2S]-[ferredoxin] [RHEA:22060]
  Cofactors: [4Fe-4S] cluster, [2Fe-2S] cluster
  Evidence for the pathway: by sequence model
